Automatic matches of the figure's words to Homo sapiens gene names (unchecked): PCNA

Caption: Schematic diagram. Downregulation of the endogenous H2S/CBS pathway is an important mechanism underlying high salt-induced MF. High salt downregulates CBS protein expression, subsequently decreasing myocardial H2S generation, facilitating HIF-1α protein expression, promoting cardiac fibroblast activation and collagen deposition, and ultimately leading to MF. H2S, hydrogen sulfide; CBS, cystathionine β-synthase
Paper: Hydrogen sulfide alleviates high-salt-stimulated myocardial fibrosis through inhibiting hypoxia-inducible factor-1α. Qian Peng, et al. Front Pharmacol. 2025;16(NA). PMC12240975, F6
Pathway figure: Schematic diagram
